A KEGG ortholog group

## Functional classification
* KEGG Orthology (KO) > Brite Hierarchies > Protein families: signaling and cellular processes > Pattern recognition receptors
* KEGG Orthology (KO) > Brite Hierarchies > Protein families: signaling and cellular processes > Lectins
* Pattern recognition receptors > Membrane-bound pattern recognition receptors > C-type lectin receptors
* Lectins > C-Type lectins > Asialoglycoprotein and DC receptors

The ortholog described above: C-type lectin superfamily 4 member G
KEGG ortholog K10061
Symbol: CLEC4G

## Genes in model organisms
* Homo sapiens (human): CLEC4G
* Mus musculus (house mouse): Clec4g
* Rattus norvegicus (rat): Clec4g
